Reaction: acetyl-CoA + Decanoyl CoA = 3-oxododecanoyl-CoA + CoA
Not balanced or not checked.

The same reaction in each source database:
- BiGG: 3-Oxododecanoyl-CoA + Coenzyme A = Acetyl-CoA + Decanoyl CoA C31H50N7O17P3S

Names: Acetyl CoA C acyltransferase decanoyl CoA; acetyl-CoA C-acyltransferase
EC numbers: 2.3.1.16 (acetyl-CoA C-acyltransferase)
Source identifiers: BiGG ACACT5r_1
MetaNetX MNXR152738
